iAM_Pb448: Fatty acid elongation
Organism: Plasmodium berghei
2 reactions and 3 genes.
The model file names no subsystems; reactions are grouped by the subsystem or pathway that their identifiers have in BiGG, VMH, KEGG or MetaCyc, so a group may be only a fragment of its pathway.

1. Fatty acyl CoA synthase  n C160CoA, EC 2.3.1.86
   3 H+ + Malonyl CoA + 2 Nicotinamide adenine dinucleotide phosphate - reduced + Tetradecanoyl-CoA (n-C14:0CoA) -> CO2 + Coenzyme A + H2O + 2 Nicotinamide adenine dinucleotide phosphate + Palmitoyl-CoA (n-C16:0CoA)  (cytosol)
   Genes: PBANKA_020430 or PBANKA_010470 or PBANKA_082090

2. Fatty acyl CoA synthase  n C180CoA, EC 2.3.1.86
   3 H+ + Malonyl CoA + 2 Nicotinamide adenine dinucleotide phosphate - reduced + Palmitoyl-CoA (n-C16:0CoA) -> CO2 + Coenzyme A + H2O + 2 Nicotinamide adenine dinucleotide phosphate + Stearoyl-CoA (n-C18:0CoA)  (cytosol)
   Genes: PBANKA_020430 or PBANKA_010470 or PBANKA_082090

Genes: PBANKA_020430, PBANKA_010470, PBANKA_082090